MNXR168190: reaction in the MetaNetX namespace

Reaction: 1,2-dibutyryl-sn-glycero-3-phospho-(1D-myo-inositol) (MNXM146749) + phosphate (MNXM9) = 1,2-dibutyryl-sn-glycero-3-phospho-(1D-myo-inositol-5-phosphate) (MNXM146750) + H2O (WATER)
Mass and charge balanced.

The same reaction in each source database:
- Rhea 42584: 1,2-dibutyryl-sn-glycero-3-phospho-(1D-myo-inositol-5-phosphate) + H2O = 1,2-dibutyryl-sn-glycero-3-phospho-(1D-myo-inositol) + phosphate
